Reaction: 4-oxo-4-(pyridin-3-yl)butanal (MNXM10233) = 4-oxo-4-(pyridin-3-yl)butanoate (MNXM97045)
Not balanced or not checked.
Compounds:
- 4-oxo-4-(pyridin-3-yl)butanal (MNXM10233; chebi:66879), C9H9NO2, charge 0, SMILES O=CCCC(=O)C1=CN=CC=C1
- 4-oxo-4-(pyridin-3-yl)butanoate (MNXM97045; chebi:66942), C9H8NO3, charge -1, SMILES O=C([O-])CCC(=O)C1=CN=CC=C1

The same reaction in each source database:
- ModelSEED: 4-Oxo-1-(3-pyridyl)-1-butanone = 3-Succinoylpyridine

Names: R09437

Source identifiers: ModelSEED rxn16274
MetaNetX MNXR173699
